Methylseleninic acid induces NAD(P)H:quinone oxidoreductase-1 expression through activation of NF-E2-related factor 2 in Chang liver cells
Methylseleninic acid induces NAD(P)H:quinone oxidoreductase-1 expression through activation of NF-E2-related factor 2 in Chang liver cells. Jong-Min Park, et al. Oncotarget. 2018 Jan 9;9(3):3014-3028. PMC5790442, F9

Abbreviations: MSeA, methylseleninic acid; CH3SeH, methylselenol; HWP Keap1, high molecular weight Keap1; ARE, antioxidant response elements; EpRE, electrophile response elements.

Possible Homo sapiens genes, matched automatically to the figure's text: KEAP1, NQO1, MAF
